Organism: Homo sapiens

Regulation collected from pathway and interaction resources:
CD276 (CD276 antigen) acts on [this gene product] [CellChatDB, CellPhoneDB; PMID 31044564]
HAPLN1 (Hyaluronan and proteoglycan link protein 1) acts on [this gene product] [Cellinker, Wojtowicz2020; PMID 32822567]
LRRTM2 (Leucine-rich repeat transmembrane neuronal protein 2) acts on [this gene product] [Cellinker, Wojtowicz2020; PMID 32822567]
LTF (Lactotransferrin) acts on [this gene product] [Cellinker, Wojtowicz2020; PMID 32822567]
FOXP3 (Forkhead box protein P3) regulates transcription of [this gene product] [HTRIdb; PMID 20554955]

Intercellular roles and location: adhesion, cell adhesion, cell surface, plasma membrane, plasma membrane transmembrane, receptor, transmembrane

Target: TREML2
Identifier: Q5T2D2
Protein name: Trem-like transcript 2 protein